Relations of Homo sapiens STOX2 in Comparative Toxicogenomics Database, through Pathway Commons
This database curates links between chemicals and genes. Its gene-to-gene pairs are inferred by rule, often only because both genes are linked to the same chemical, so the cited papers may not show a direct effect.

STOX2 has its expression controlled by ESR2.
STOX2 is affected by 15-acetyldeoxynivalenol [PMID 23792671]; 17beta-estradiol [PMID 20404318]; 2-methylcholine [PMID 21179406]; 4,4'-sulfonyldiphenol [PMID 31601247]; CGP 52608 [PMID 28238834]; N(alpha)-methyl-L-tryptophan [PMID 31054353]; S-(1,2-dichlorovinyl)-L-cysteine [PMID 35811015]; acetaldehyde [PMID 23416264]; aflatoxin B1 [PMID 27153756, 30157460]; benzo[a]pyrene [PMID 27901495]; benzo[e]pyrene [PMID 30157460]; bisphenol A [PMID 25912373, 29097150, 30816183, 31601247, 34947998]; caffeine [PMID 35688186]; cisplatin [PMID 27392435]; cyclosporin A [PMID 27989131]; doxorubicin [PMID 29803840]; ethyl methanesulfonate [PMID 23649840]; formaldehyde [PMID 23649840]; fulvestrant [PMID 31601247]; lipopolysaccharide [PMID 35811015]; methapyrilene [PMID 30157460]; methyl methanesulfonate [PMID 23649840]; nickel atom [PMID 24768652, 25583101]; nickel sulfate [PMID 22714537]; paracetamol [PMID 22230336].
STOX2 is affected by silicon dioxide [PMID 23806026]; sodium arsenite [PMID 28589171]; sulforaphane [PMID 31838189]; sunitinib [PMID 31533062]; tunicamycin [PMID 22378314]; valproic acid [PMID 28001369, 29154799].
STOX2 is in a complex with RORA.